RHEA:17641: arginine decarboxylase

Enzyme classification: EC 4.1.1.19, arginine decarboxylase
Equation: L-arginine + H(+) = agmatine + CO2
Left side:
- L-arginine [L-argininium(1+)]: CHEBI:32682; formula C6H15N4O2, charge 1; SMILES NC(=[NH2+])NCCC[C@H]([NH3+])C(=O)[O-]
- H(+) [hydron]: CHEBI:15378; formula H, charge 1; SMILES [H+]
Right side:
- agmatine [agmatinium(2+)]: CHEBI:58145; formula C5H16N4, charge 2; SMILES NC(=[NH2+])NCCCC[NH3+]
- CO2 [carbon dioxide]: CHEBI:16526; formula CO2, charge 0; SMILES O=C=O
Reaction SMILES (left to right): NC(=[NH2+])NCCC[C@H]([NH3+])C(=O)[O-].[H+]>>NC(=[NH2+])NCCCC[NH3+].O=C=O
Status: approved, chemically balanced.
Gene Ontology function: GO:0008792 arginine decarboxylase activity
Cross-references: EcoCyc ARGDECARBOX-RXN; Reactome R-HSA-350598.4; MetaCyc ARGDECARBOX-RXN; KEGG R00566

Enzymes curated in Swiss-Prot (175 proteins, 167 organisms):
- Arabidopsis thaliana (Mouse-ear cress): ADC2, Arginine decarboxylase 2 (O23141; curator inference; PMID:14684170); ADC1, Arginine decarboxylase 1, chloroplastic (Q9SI64; experimental; PMID:11576438)
- Escherichia coli (strain K12): speA, Biosynthetic arginine decarboxylase (P21170; physiological direction left-to-right; experimental; PMID:19603287, PMID:2198270, PMID:4571773); adiA, Biodegradative arginine decarboxylase (P28629; experimental; PMID:12867448)
- Saccharolobus solfataricus (strain ATCC 35092 / DSM 1617 / JCM 11322 / P2) (Sulfolobus solfataricus): SSO0536, Arginine decarboxylase proenzyme (Q9UWU1; experimental; PMID:18650422)
- Aeromonas hydrophila subsp. hydrophila (strain ATCC 7966 / DSM 30187 / BCRC 13018 / CCUG 14551 / JCM 1027 / KCTC 2358 / NCIMB 9240 / NCTC 8049): speA, Biosynthetic arginine decarboxylase (A0KIP8; by sequence model)
- Aeromonas salmonicida (strain A449): speA, Biosynthetic arginine decarboxylase (A4SPD6; by sequence model)
- Aeropyrum pernix (strain ATCC 700893 / DSM 11879 / JCM 9820 / NBRC 100138 / K1): APE_0079, Arginine decarboxylase proenzyme (Q9YG22; by sequence model)
- Alkalilimnicola ehrlichii (strain ATCC BAA-1101 / DSM 17681 / MLHE-1): speA, Biosynthetic arginine decarboxylase (Q0ACK8; by sequence model)
- Archaeoglobus fulgidus (strain ATCC 49558 / DSM 4304 / JCM 9628 / NBRC 100126 / VC-16): pdaD1, Pyruvoyl-dependent arginine decarboxylase 1 (O27983); pdaD2, Pyruvoyl-dependent arginine decarboxylase 2 (O30240)
- Avena sativa (Oat): SPE1, Arginine decarboxylase (P22220)
- Bacillus anthracis: speA, Arginine decarboxylase (Q81MS2)
- Bacillus cereus (strain ATCC 14579 / DSM 31 / CCUG 7414 / JCM 2152 / NBRC 15305 / NCIMB 9373 / NCTC 2599 / NRRL B-3711): speA, Arginine decarboxylase (Q819L4)
- Bacillus subtilis (strain 168): speA, Arginine decarboxylase (P21885)
- Bacteroides fragilis (strain ATCC 25285 / DSM 2151 / CCUG 4856 / JCM 11019 / LMG 10263 / NCTC 9343 / Onslow / VPI 2553 / EN-2): speA, Biosynthetic arginine decarboxylase (Q5LIQ3; by sequence model)
- Bacteroides fragilis (strain YCH46): speA, Biosynthetic arginine decarboxylase (Q64ZT8; by sequence model)
- Bacteroides thetaiotaomicron (strain ATCC 29148 / DSM 2079 / JCM 5827 / CCUG 10774 / NCTC 10582 / VPI-5482 / E50): speA, Biosynthetic arginine decarboxylase (Q8A2B1; by sequence model)
- Brassica juncea (Indian mustard) (Sinapis juncea): ADC1, Arginine decarboxylase (O82475)
- Caldivirga maquilingensis (strain ATCC 700844 / DSM 13496 / JCM 10307 / IC-167): Cmaq_0451, Arginine decarboxylase proenzyme (A8MBV3; by sequence model)
- Chlamydia abortus (strain DSM 27085 / S26/3) (Chlamydophila abortus): aaxB, Pyruvoyl-dependent arginine decarboxylase AaxB (Q5L5E7)
- Chlamydia caviae (strain ATCC VR-813 / DSM 19441 / 03DC25 / GPIC) (Chlamydophila caviae): aaxB, Pyruvoyl-dependent arginine decarboxylase AaxB (Q822F3)
- Chlamydia felis (strain Fe/C-56) (Chlamydophila felis): aaxB, Pyruvoyl-dependent arginine decarboxylase AaxB (Q255I0)
- Chlamydia muridarum (strain MoPn / Nigg): aaxB, Pyruvoyl-dependent arginine decarboxylase AaxB (Q9PK21)
- Chlamydia pneumoniae (Chlamydophila pneumoniae): aaxB, Pyruvoyl-dependent arginine decarboxylase AaxB (Q9Z6M7)
- Chlamydia trachomatis serovar A (strain ATCC VR-571B / DSM 19440 / HAR-13): aaxB, Pyruvoyl-dependent arginine decarboxylase AaxB (Q3KLY3)
- Chlamydia trachomatis serovar D (strain ATCC VR-885 / DSM 19411 / UW-3/Cx): aaxB, Pyruvoyl-dependent arginine decarboxylase AaxB (O84378)
- Chlamydia trachomatis serovar L2 (strain ATCC VR-902B / DSM 19102 / 434/Bu): aaxB, Pyruvoyl-dependent arginine decarboxylase AaxB (P0C8R4)
- Chlamydia trachomatis serovar L2b (strain UCH-1/proctitis): aaxB, Pyruvoyl-dependent arginine decarboxylase AaxB (P0C8R5)
- Chlorobaculum parvum (strain DSM 263 / NCIMB 8327) (Chlorobium vibrioforme subsp. thiosulfatophilum): pdaD, Probable pyruvoyl-dependent arginine decarboxylase (B3QM53; by sequence model)
- Chlorobaculum tepidum (strain ATCC 49652 / DSM 12025 / NBRC 103806 / TLS) (Chlorobium tepidum): pdaD, Probable pyruvoyl-dependent arginine decarboxylase (Q8KEX0; by sequence model)
- Chlorobium limicola (strain DSM 245 / NBRC 103803 / 6330): pdaD, Probable pyruvoyl-dependent arginine decarboxylase (B3EGI2; by sequence model)
- Chlorobium luteolum (strain DSM 273 / BCRC 81028 / 2530) (Pelodictyon luteolum): pdaD, Probable pyruvoyl-dependent arginine decarboxylase (Q3B5D1; by sequence model)
- Chlorobium phaeobacteroides (strain BS1): pdaD, Probable pyruvoyl-dependent arginine decarboxylase (B3ELD9; by sequence model)
- Chlorobium phaeovibrioides (strain DSM 265 / 1930) (Prosthecochloris vibrioformis (strain DSM 265)): pdaD, Probable pyruvoyl-dependent arginine decarboxylase (A4SFG2; by sequence model)
- Chloroherpeton thalassium (strain ATCC 35110 / GB-78): pdaD, Probable pyruvoyl-dependent arginine decarboxylase (B3QWJ5; by sequence model)
- Chromobacterium violaceum (strain ATCC 12472 / DSM 30191 / JCM 1249 / CCUG 213 / NBRC 12614 / NCIMB 9131 / NCTC 9757 / MK): speA, Biosynthetic arginine decarboxylase (Q7NU27; by sequence model)
- Citrifermentans bemidjiense (strain ATCC BAA-1014 / DSM 16622 / JCM 12645 / Bem) (Geobacter bemidjiensis): speA, Biosynthetic arginine decarboxylase (B5EIW4)
- Deinococcus radiodurans (strain ATCC 13939 / DSM 20539 / JCM 16871 / CCUG 27074 / LMG 4051 / NBRC 15346 / NCIMB 9279 / VKM B-1422 / R1): speA, Biosynthetic arginine decarboxylase (Q9RXR4; by sequence model)
- Dianthus caryophyllus (Carnation) (Clove pink): ADC, Arginine decarboxylase (Q96412)
- Escherichia coli (strain SMS-3-5 / SECEC): speA, Biosynthetic arginine decarboxylase (B1LDE8; by sequence model)
- Escherichia coli O157:H7: speA, Biosynthetic arginine decarboxylase (Q8XCX9)
- Escherichia coli O157:H7 (strain EC4115 / EHEC): speA, Biosynthetic arginine decarboxylase (B5YQD6; by sequence model)
- Escherichia coli O6:H1 (strain CFT073 / ATCC 700928 / UPEC): speA, Biosynthetic arginine decarboxylase (Q8FE34)
- Geobacter metallireducens (strain ATCC 53774 / DSM 7210 / GS-15): speA, Biosynthetic arginine decarboxylase (Q39X78; by sequence model)
- Geobacter sp. (strain M21): speA, Biosynthetic arginine decarboxylase (C6E3V4; by sequence model)
- Geobacter sulfurreducens (strain ATCC 51573 / DSM 12127 / PCA): speA, Biosynthetic arginine decarboxylase (A0A4W3; by sequence model)
- Geotalea daltonii (strain DSM 22248 / JCM 15807 / FRC-32) (Geobacter daltonii): speA, Biosynthetic arginine decarboxylase (B9M6H6; by sequence model)
- Geotalea uraniireducens (strain Rf4) (Geobacter uraniireducens): speA, Biosynthetic arginine decarboxylase (A5GB52; by sequence model)
- Gloeobacter violaceus (strain ATCC 29082 / PCC 7421): speA, Biosynthetic arginine decarboxylase (Q7NE10; by sequence model)
- Glycine max (Soybean) (Glycine hispida): Arginine decarboxylase (Q39827)
- Halalkalibacterium halodurans (strain ATCC BAA-125 / DSM 18197 / FERM 7344 / JCM 9153 / C-125) (Bacillus halodurans): speA, Arginine decarboxylase (Q9K9K5)
- Halobacterium salinarum (strain ATCC 29341 / DSM 671 / R1): pdaD, Pyruvoyl-dependent arginine decarboxylase (B0R6U7)
- Halobacterium salinarum (strain ATCC 700922 / JCM 11081 / NRC-1) (Halobacterium halobium): pdaD, Pyruvoyl-dependent arginine decarboxylase (Q9HNQ0)
- Hamiltonella defensa subsp. Acyrthosiphon pisum (strain 5AT): speA, Biosynthetic arginine decarboxylase (C4K6F4; by sequence model)
- Hyperthermus butylicus (strain DSM 5456 / JCM 9403 / PLM1-5): Hbut_1182, Arginine decarboxylase proenzyme (A2BM05; by sequence model)
- Ignicoccus hospitalis (strain KIN4/I / DSM 18386 / JCM 14125): Igni_0686, Arginine decarboxylase proenzyme (A8AAB6; by sequence model)
- Klebsiella variicola (strain 342) (Klebsiella pneumoniae): speA, Biosynthetic arginine decarboxylase (B5XUB1; by sequence model)
- Marinobacter nauticus (strain ATCC 700491 / DSM 11845 / VT8) (Marinobacter aquaeolei): speA, Biosynthetic arginine decarboxylase (A1TY02; by sequence model)
- Metallosphaera sedula (strain ATCC 51363 / DSM 5348 / JCM 9185 / NBRC 15509 / TH2): Msed_1645, Arginine decarboxylase proenzyme (A4YH98; by sequence model)
- Methanocaldococcus jannaschii (strain ATCC 43067 / DSM 2661 / JAL-1 / JCM 10045 / NBRC 100440) (Methanococcus jannaschii): pdaD, Pyruvoyl-dependent arginine decarboxylase (Q57764)
- Methanocella arvoryzae (strain DSM 22066 / NBRC 105507 / MRE50): pdaD, Pyruvoyl-dependent arginine decarboxylase (Q0W1C7; by sequence model)
- Methanococcoides burtonii (strain DSM 6242 / NBRC 107633 / OCM 468 / ACE-M): pdaD, Pyruvoyl-dependent arginine decarboxylase (Q12UX3; by sequence model)
- Methanococcus aeolicus (strain ATCC BAA-1280 / DSM 17508 / OCM 812 / Nankai-3): pdaD, Pyruvoyl-dependent arginine decarboxylase (A6UUL7; by sequence model)
- Methanococcus maripaludis (strain C5 / ATCC BAA-1333): pdaD, Pyruvoyl-dependent arginine decarboxylase (A4G0Z0; by sequence model)
- Methanococcus maripaludis (strain C6 / ATCC BAA-1332): pdaD, Pyruvoyl-dependent arginine decarboxylase (A9A979; by sequence model)
- Methanococcus maripaludis (strain C7 / ATCC BAA-1331): pdaD, Pyruvoyl-dependent arginine decarboxylase (A6VHH0; by sequence model)
- Methanococcus maripaludis (strain DSM 14266 / JCM 13030 / NBRC 101832 / S2 / LL): pdaD, Pyruvoyl-dependent arginine decarboxylase (Q6LWX2; by sequence model)
- Methanococcus vannielii (strain ATCC 35089 / DSM 1224 / JCM 13029 / OCM 148 / SB): pdaD, Pyruvoyl-dependent arginine decarboxylase (A6UQM7; by sequence model)
- Methanopyrus kandleri (strain AV19 / DSM 6324 / JCM 9639 / NBRC 100938): pdaD, Pyruvoyl-dependent arginine decarboxylase (Q8TXD4; by sequence model)
- Methanosarcina acetivorans (strain ATCC 35395 / DSM 2834 / JCM 12185 / C2A): pdaD2, Pyruvoyl-dependent arginine decarboxylase 2 (Q8TKB4); pdaD1, Pyruvoyl-dependent arginine decarboxylase 1 (Q8TLM4)
- Methanosarcina mazei (strain ATCC BAA-159 / DSM 3647 / Goe1 / Go1 / JCM 11833 / OCM 88) (Methanosarcina frisia): pdaD1, Pyruvoyl-dependent arginine decarboxylase 1 (P58889); pdaD2, Pyruvoyl-dependent arginine decarboxylase 2 (P58890)
- Methanothermobacter thermautotrophicus (strain ATCC 29096 / DSM 1053 / JCM 10044 / NBRC 100330 / Delta H) (Methanobacterium thermoautotrophicum): pdaD, Pyruvoyl-dependent arginine decarboxylase (O26956; by sequence model)
- Neisseria meningitidis serogroup A / serotype 4A (strain DSM 15465 / Z2491): speA, Biosynthetic arginine decarboxylase (Q9JT25; by sequence model)
- Neisseria meningitidis serogroup B (strain ATCC BAA-335 / MC58): speA, Biosynthetic arginine decarboxylase (Q9K0U3; by sequence model)
- Nicotiana tabacum (Common tobacco): ADC1B, Arginine decarboxylase 1B, chloroplastic (A0A1S3WYR7; by similarity); ADC1A, Arginine decarboxylase 1A, chloroplastic (A0A1S3YCW2; by similarity)
- Nitrosopumilus maritimus (strain SCM1): pdaD, Pyruvoyl-dependent arginine decarboxylase (A9A5S1; by sequence model)
- Nostoc sp. (strain PCC 7120 / SAG 25.82 / UTEX 2576): speA, Biosynthetic arginine decarboxylase (Q8YRP3; by sequence model)
- Oryza sativa subsp. japonica (Rice): ADC2, Arginine decarboxylase 2 (Q7XRA1); ADC1, Arginine decarboxylase 1 (Q9SNN0)
- Parasynechococcus marenigrum (strain WH8102): speA, Biosynthetic arginine decarboxylase (Q7U3S0; by sequence model)
- Pasteurella multocida (strain Pm70): speA, Biosynthetic arginine decarboxylase (Q9CL60; by sequence model)
- Pelobacter propionicus (strain DSM 2379 / NBRC 103807 / OttBd1): speA, Biosynthetic arginine decarboxylase (A1AS90; by sequence model)
- Phocaeicola vulgatus (strain ATCC 8482 / DSM 1447 / JCM 5826 / CCUG 4940 / NBRC 14291 / NCTC 11154) (Bacteroides vulgatus): speA, Biosynthetic arginine decarboxylase (A6L012; by sequence model)
- Photorhabdus laumondii subsp. laumondii (strain DSM 15139 / CIP 105565 / TT01) (Photorhabdus luminescens subsp. laumondii): speA, Biosynthetic arginine decarboxylase (Q7N121; by sequence model)
- Picrophilus torridus (strain ATCC 700027 / DSM 9790 / JCM 10055 / NBRC 100828 / KAW 2/3): pdaD, Pyruvoyl-dependent arginine decarboxylase (Q6KZS5; by sequence model)
- Pisum sativum (Garden pea) (Lathyrus oleraceus): Arginine decarboxylase (Q43075)
- Prochlorococcus marinus (strain AS9601): speA, Biosynthetic arginine decarboxylase (A2BNH3; by sequence model)
- Prochlorococcus marinus (strain MIT 9215): speA, Biosynthetic arginine decarboxylase (A8G243; by sequence model)
- Prochlorococcus marinus (strain MIT 9301): speA, Biosynthetic arginine decarboxylase (A3PA96; by sequence model)
- Prochlorococcus marinus (strain MIT 9303): speA, Biosynthetic arginine decarboxylase (A2CDK1; by sequence model)
- Prochlorococcus marinus (strain MIT 9312): speA, Biosynthetic arginine decarboxylase (Q31DD8; by sequence model)
- Prochlorococcus marinus (strain MIT 9313): speA, Biosynthetic arginine decarboxylase (Q7TUJ9; by sequence model)
- Prochlorococcus marinus (strain MIT 9515): speA, Biosynthetic arginine decarboxylase (A2BU00; by sequence model)
- Prochlorococcus marinus (strain SARG / CCMP1375 / SS120): speA, Biosynthetic arginine decarboxylase (Q7VEG4; by sequence model)
- Prochlorococcus marinus subsp. pastoris (strain CCMP1986 / NIES-2087 / MED4): speA, Biosynthetic arginine decarboxylase (Q7V3M9; by sequence model)
- Prosthecochloris aestuarii (strain DSM 271 / SK 413): pdaD, Probable pyruvoyl-dependent arginine decarboxylase (B4S6J7; by sequence model)
- Proteus mirabilis (strain HI4320): speA, Biosynthetic arginine decarboxylase (B4F1A4; by sequence model)
- Pseudomonas aeruginosa (strain ATCC 15692 / DSM 22644 / CIP 104116 / JCM 14847 / LMG 12228 / 1C / PRS 101 / PAO1): speA, Biosynthetic arginine decarboxylase (Q9HUX1; by sequence model)
- Pseudomonas putida (strain ATCC 47054 / DSM 6125 / CFBP 8728 / NCIMB 11950 / KT2440): speA, Biosynthetic arginine decarboxylase (Q88QC7; by sequence model)
- Pseudomonas syringae pv. tomato (strain ATCC BAA-871 / DC3000): speA, Biosynthetic arginine decarboxylase (Q87VU3; by sequence model)
- Pyrobaculum aerophilum (strain ATCC 51768 / DSM 7523 / JCM 9630 / CIP 104966 / NBRC 100827 / IM2): PAE1749, Arginine decarboxylase proenzyme (Q8ZWK3; by sequence model)
- Pyrobaculum arsenaticum (strain DSM 13514 / JCM 11321 / PZ6): Pars_0747, Arginine decarboxylase proenzyme (A4WIW6; by sequence model)
- Pyrobaculum calidifontis (strain DSM 21063 / JCM 11548 / VA1): Pcal_0636, Arginine decarboxylase proenzyme (A3MTU5; by sequence model)
- Pyrobaculum islandicum (strain DSM 4184 / JCM 9189 / GEO3): Pisl_1714, Arginine decarboxylase proenzyme (A1RV83; by sequence model)
- Pyrobaculum neutrophilum (strain DSM 2338 / JCM 9278 / NBRC 100436 / V24Sta) (Thermoproteus neutrophilus): Tneu_0734, Arginine decarboxylase proenzyme (B1YD10; by sequence model)
- Pyrococcus abyssi (strain GE5 / Orsay): pdaD, Pyruvoyl-dependent arginine decarboxylase (Q9V173; by sequence model)
- Pyrococcus furiosus (strain ATCC 43587 / DSM 3638 / JCM 8422 / Vc1): pdaD, Pyruvoyl-dependent arginine decarboxylase (Q8U0G6; by sequence model)
- Pyrococcus horikoshii (strain ATCC 700860 / DSM 12428 / JCM 9974 / NBRC 100139 / OT-3): pdaD, Pyruvoyl-dependent arginine decarboxylase (O59240; by sequence model)
- Rhodopirellula baltica (strain DSM 10527 / NCIMB 13988 / SH1): speA, Biosynthetic arginine decarboxylase (Q7UTS2; by sequence model)
- Saccharolobus islandicus (strain L.S.2.15 / Lassen #1) (Sulfolobus islandicus): LS215_1696, Arginine decarboxylase proenzyme (C3MQN7; by sequence model)
- Saccharolobus islandicus (strain M.14.25 / Kamchatka #1) (Sulfolobus islandicus): M1425_1588, Arginine decarboxylase proenzyme (C3MWN7; by sequence model)
- Saccharolobus islandicus (strain M.16.27) (Sulfolobus islandicus): M1627_1704, Arginine decarboxylase proenzyme (C3N6F7; by sequence model)
- Saccharolobus islandicus (strain M.16.4 / Kamchatka #3) (Sulfolobus islandicus): M164_1585, Arginine decarboxylase proenzyme (C4KHX2; by sequence model)
- Saccharolobus islandicus (strain Y.G.57.14 / Yellowstone #1) (Sulfolobus islandicus): YG5714_1592, Arginine decarboxylase proenzyme (C3NEW5; by sequence model)
- Saccharolobus islandicus (strain Y.N.15.51 / Yellowstone #2) (Sulfolobus islandicus): YN1551_1244, Arginine decarboxylase proenzyme (C3NGS9; by sequence model)
- Salmonella agona (strain SL483): speA, Biosynthetic arginine decarboxylase (B5F5L1; by sequence model)
- Salmonella choleraesuis (strain SC-B67): speA, Biosynthetic arginine decarboxylase (Q57K30; by sequence model)
- Salmonella dublin (strain CT_02021853): speA, Biosynthetic arginine decarboxylase (B5FUJ7; by sequence model)
- Salmonella heidelberg (strain SL476): speA, Biosynthetic arginine decarboxylase (B4THH1; by sequence model)
- Salmonella newport (strain SL254): speA, Biosynthetic arginine decarboxylase (B4T5J3; by sequence model)
- Salmonella paratyphi B (strain ATCC BAA-1250 / SPB7): speA, Biosynthetic arginine decarboxylase (A9N4N1; by sequence model)
- Salmonella schwarzengrund (strain CVM19633): speA, Biosynthetic arginine decarboxylase (B4TV55; by sequence model)
- Salmonella typhi: speA, Biosynthetic arginine decarboxylase (P60658; by sequence model)
- Salmonella typhimurium (strain LT2 / SGSC1412 / ATCC 700720): speA, Biosynthetic arginine decarboxylase (P60659; by sequence model)
- Shewanella amazonensis (strain ATCC BAA-1098 / SB2B): speA, Biosynthetic arginine decarboxylase (A1S712; by sequence model)
- Shewanella baltica (strain OS155 / ATCC BAA-1091): speA, Biosynthetic arginine decarboxylase (A3D3G2; by sequence model)
- Shewanella baltica (strain OS185): speA, Biosynthetic arginine decarboxylase (A6WM65; by sequence model)
- Shewanella baltica (strain OS195): speA, Biosynthetic arginine decarboxylase (A9KY70; by sequence model)
- Shewanella baltica (strain OS223): speA, Biosynthetic arginine decarboxylase (B8EAI2; by sequence model)
- Shewanella denitrificans (strain OS217 / ATCC BAA-1090 / DSM 15013): speA, Biosynthetic arginine decarboxylase (Q12LW6; by sequence model)
- Shewanella frigidimarina (strain NCIMB 400): speA, Biosynthetic arginine decarboxylase (Q083L6; by sequence model)
- Shewanella halifaxensis (strain HAW-EB4): speA, Biosynthetic arginine decarboxylase (B0TQX3; by sequence model)
- Shewanella loihica (strain ATCC BAA-1088 / PV-4): speA, Biosynthetic arginine decarboxylase (A3QDD8; by sequence model)
- Shewanella oneidensis (strain ATCC 700550 / JCM 31522 / CIP 106686 / LMG 19005 / NCIMB 14063 / MR-1): speA, Biosynthetic arginine decarboxylase (Q8EFU5; by sequence model)
- Shewanella pealeana (strain ATCC 700345 / ANG-SQ1): speA, Biosynthetic arginine decarboxylase (A8H5G3; by sequence model)
- Shewanella piezotolerans (strain WP3 / JCM 13877): speA, Biosynthetic arginine decarboxylase (B8CR70; by sequence model)
- Shewanella putrefaciens (strain CN-32 / ATCC BAA-453): speA, Biosynthetic arginine decarboxylase (A4Y5Y9; by sequence model)
- Shewanella sediminis (strain HAW-EB3): speA, Biosynthetic arginine decarboxylase (A8FWJ3; by sequence model)
- Shewanella sp. (strain ANA-3): speA, Biosynthetic arginine decarboxylase (A0KVN8; by sequence model)
- Shewanella sp. (strain MR-4): speA, Biosynthetic arginine decarboxylase (Q0HJY2; by sequence model)
- Shewanella sp. (strain MR-7): speA, Biosynthetic arginine decarboxylase (Q0HW78; by sequence model)
- Shewanella sp. (strain W3-18-1): speA, Biosynthetic arginine decarboxylase (A1RKK8; by sequence model)
- Shewanella woodyi (strain ATCC 51908 / MS32): speA, Biosynthetic arginine decarboxylase (B1KRD4; by sequence model)
- Shigella flexneri: speA, Biosynthetic arginine decarboxylase (Q83Q93; by sequence model)
- Shigella flexneri serotype 5b (strain 8401): speA, Biosynthetic arginine decarboxylase (Q0T0V3; by sequence model)
- Solanum lycopersicum (Tomato) (Lycopersicon esculentum): Arginine decarboxylase (P49726)
- Staphylothermus marinus (strain ATCC 43588 / DSM 3639 / JCM 9404 / F1): Smar_0500, Arginine decarboxylase proenzyme (A3DLU8; by sequence model)
- Sulfolobus acidocaldarius (strain ATCC 33909 / DSM 639 / JCM 8929 / NBRC 15157 / NCIMB 11770): Saci_1363, Arginine decarboxylase proenzyme (Q4J932; by sequence model)
- Sulfurisphaera tokodaii (strain DSM 16993 / JCM 10545 / NBRC 100140 / 7) (Sulfolobus tokodaii): STK_13480, Arginine decarboxylase proenzyme (Q971K9; by sequence model)
- Synechococcus sp. (strain RCC307): speA, Biosynthetic arginine decarboxylase (A5GWM2; by sequence model)
- Synechocystis sp. (strain ATCC 27184 / PCC 6803 / Kazusa): speA2, Biosynthetic arginine decarboxylase 2 (P72587); speA1, Biosynthetic arginine decarboxylase 1 (P74576)
- Theobroma cacao (Cacao) (Cocoa): SPE2, Arginine decarboxylase (O81160)
- Thermococcus kodakarensis (strain ATCC BAA-918 / JCM 12380 / KOD1) (Pyrococcus kodakaraensis (strain KOD1)): pdaD, Pyruvoyl-dependent arginine decarboxylase (Q5JFI4; by sequence model)
- Thermococcus sibiricus (strain DSM 12597 / MM 739): pdaD, Pyruvoyl-dependent arginine decarboxylase (C6A2R5; by sequence model)
- Thermoplasma acidophilum (strain ATCC 25905 / DSM 1728 / JCM 9062 / NBRC 15155 / AMRC-C165): pdaD, Pyruvoyl-dependent arginine decarboxylase (Q9HK30; by sequence model)
- Thermoplasma volcanium (strain ATCC 51530 / DSM 4299 / JCM 9571 / NBRC 15438 / GSS1): pdaD, Pyruvoyl-dependent arginine decarboxylase (Q97AN7; by sequence model)
- Thermosynechococcus vestitus (strain NIES-2133 / IAM M-273 / BP-1): speA, Biosynthetic arginine decarboxylase (Q8DHY6; by sequence model)
- Tolumonas auensis (strain DSM 9187 / NBRC 110442 / TA 4): speA, Biosynthetic arginine decarboxylase (C4L9A9; by sequence model)
- Trichlorobacter lovleyi (strain ATCC BAA-1151 / DSM 17278 / SZ) (Geobacter lovleyi): speA, Biosynthetic arginine decarboxylase (B3EAF3; by sequence model)
- Vibrio cholerae serotype O1 (strain ATCC 39315 / El Tor Inaba N16961): speA, Biosynthetic arginine decarboxylase (Q9KLD1; by sequence model)
- Vibrio parahaemolyticus serotype O3:K6 (strain RIMD 2210633): speA, Biosynthetic arginine decarboxylase (Q87JS8; by sequence model)
- Vibrio vulnificus (strain CMCP6): speA, Biosynthetic arginine decarboxylase (Q8DA54; by sequence model)
- Vibrio vulnificus (strain YJ016): speA, Biosynthetic arginine decarboxylase (Q7MK24; by sequence model)
- Xanthomonas campestris pv. campestris (strain ATCC 33913 / DSM 3586 / NCPPB 528 / LMG 568 / P 25): speA, Biosynthetic arginine decarboxylase (Q8P448; by sequence model)
- Xanthomonas citri pv. citri (strain 306): speA, Biosynthetic arginine decarboxylase (Q8PFQ5; by sequence model)
- Xylella fastidiosa (strain 9a5c): speA, Biosynthetic arginine decarboxylase (Q9PH02; by sequence model)
- Xylella fastidiosa (strain M12): speA, Biosynthetic arginine decarboxylase (B0U1H6; by sequence model)
- Xylella fastidiosa (strain M23): speA, Biosynthetic arginine decarboxylase (B2I6M1; by sequence model)
- Xylella fastidiosa (strain Temecula1 / ATCC 700964): speA, Biosynthetic arginine decarboxylase (Q87F25; by sequence model)
- Yersinia pestis: speA, Biosynthetic arginine decarboxylase (Q8ZHG8; by sequence model)

Literature: PMID:18650422, PMID:11576438, PMID:1252, PMID:4870599, PMID:14684170
